Ligand: Klk1b11
Organism: Mus musculus
Protein name: Kallikrein 1-related peptidase b11

Receptors in cell-cell communication lists:
1. Epor (Erythropoietin receptor): listed by OmniPath ligrecextra; PMID 10374881
2. Ngfr (Tumor necrosis factor receptor superfamily member 16): listed by OmniPath ligrecextra